A KEGG ortholog group

[Functional classification]
* KEGG Orthology (KO) > Brite Hierarchies > Protein families: genetic information processing > Chromosome and associated proteins
* Chromosome and associated proteins > Eukaryotic type > Centrosome formation proteins > Other centrosome associated proteins

This ortholog is sperm-associated antigen 5.
KEGG ortholog K21764
Symbol: SPAG5

[Genes in model organisms]
* Homo sapiens (human): SPAG5
* Mus musculus (house mouse): Spag5
* Rattus norvegicus (rat): Spag5
* Danio rerio (zebrafish): spag5

[References]
* Mack GJ and Compton DA. Analysis of mitotic microtubule-associated proteins using mass spectrometry identifies astrin, a spindle-associated protein. Proc Natl Acad Sci U S A 98:14434-9 (2001) PMID:11724960
